IL-2 receptor-IL-2 complex, high affinity
Homo sapiens, CORUM

The association of the IL2Rgamma chain with the IL2Rbeta chain is necessary for IL-2 binding. (PMID: 1631559)

Synonyms: IL2-IL2RA-IL2RB-IL2RG complex; IL-2Ralpha/beta/gamma receptor-IL-2 complex, high affinity; Interleukin-2 receptor complex, high affinity, IL-2R-alpha/beta/gamma complex
Functions: interleukin-2 receptor activity; acute-phase response; immune response; cytokine-mediated signaling pathway; interleukin-2-mediated signaling pathway; regulation of lymphocyte differentiation; regulation of inflammatory response; response to interleukin-2
Disease: Mutations in IL2Rgamma are associated with X-linked severe combined immunodeficiency diseases. (PMID: 16293754)
Drugs: Teceleukin and aldesleukin are recombinant interleukin-2 proteins which bind to the cytokine-specific alpha subunit of the IL2 receptor (IL2RA) inducing conformational changes so that the other subunits can bind to the receptor (PMID: 7693434; 18031103; 25736261). The binding of teceleukin and aldesleukin to IL2RB and IL2RG is only indirect. Denileukin diftitox is a recombinant fusion protein of IL-2 combined with a diphtheria toxin fragment that targets the IL-2 receptor alpha chain (CD25; IL2RA) on malignant T cells (PMID: 21188096; 11707860; 28803489). Binding of denileukin diftitox to IL2RB and IL2RG is only indirect. Basiliximab is a monoclonal antibody that specifically binds to the alpha chain of the IL-2 receptor (IL2RA; CD25) on activated T lymphocytes to block IL-2 signaling (PMID: 10188761). Daclizumab is a monoclonal antibody that specifically binds to the alpha chain of the IL-2 receptor (IL2RA; CD25) on activated T lymphocytes to block IL-2 signaling (PMID: 11147695). Binding of daclizumab to IL-2RB and IL-2RG is only indirect.
Cell line: lymphoid cell line MOLTbeta, IL-2 stimulated
Purification: affinity chromatography technology; coimmunoprecipitation
Reference: PMID 1631559

Subunits (4):
- IL2RB (interleukin 2 receptor subunit beta): Interleukin-2 receptor subunit beta
- IL2RG (interleukin 2 receptor subunit gamma): Cytokine receptor common subunit gamma
- IL2 (interleukin 2): Interleukin-2
- IL2RA (interleukin 2 receptor subunit alpha): Interleukin-2 receptor subunit alpha
